PWP2 (SGD:S000000653)
Organism: Saccharomyces cerevisiae S288C
Type: Gene Ontology causal activity model

Annotated activities:
- PWP2 has mRNA binding [PMID 23222640]
- PWP2 acts in maturation of SSU-rRNA from tricistronic rRNA transcript (SSU-rRNA, 5.8S rRNA, LSU-rRNA) [PMID 12068309]
- PWP2 acts in endonucleolytic cleavage to generate mature 5'-end of SSU-rRNA from (SSU-rRNA, 5.8S rRNA, LSU-rRNA) [PMID 15590835]
- PWP2 acts in endonucleolytic cleavage in ITS1 to separate SSU-rRNA from 5.8S rRNA and LSU-rRNA from tricistronic rRNA transcript (SSU-rRNA, 5.8S rRNA, LSU-rRNA) [PMID 15231838]
- PWP2 acts in endonucleolytic cleavage in 5'-ETS of tricistronic rRNA transcript (SSU-rRNA, 5.8S rRNA, LSU-rRNA) [PMID 15489292]
- PWP2 acts in establishment of cell polarity [PMID 8804409]
- PWP2 acts in septum digestion after cytokinesis [PMID 8804409]
Other statements:
- PWP2 (located in cytoplasm) [PMID 8804409]
- PWP2 (located in nucleolus) [PMID 12068309]
- PWP2 (part of 90S preribosome) [PMID 12150911]
- PWP2 (part of Pwp2p-containing subcomplex of 90S preribosome) [PMID 17515605]
- PWP2 (part of small-subunit processome) [PMID 12068309]
- endonucleolytic cleavage in 5'-ETS of tricistronic rRNA transcript (SSU-rRNA, 5.8S rRNA, LSU-rRNA)
- endonucleolytic cleavage in ITS1 to separate SSU-rRNA from 5.8S rRNA and LSU-rRNA from tricistronic rRNA transcript (SSU-rRNA, 5.8S rRNA, LSU-rRNA)
- endonucleolytic cleavage to generate mature 5'-end of SSU-rRNA from (SSU-rRNA, 5.8S rRNA, LSU-rRNA)